AAT2 (SGD:S000004017)
GO-CAM causal activity model. Organism: Saccharomyces cerevisiae S288C.

Annotated activities:
- AAT2 has L-aspartate:2-oxoglutarate transaminase activity [PMID 9288922]
- AAT2 acts in L-aspartate biosynthetic process [PMID 15780654]
Other statements:
- AAT2 (located in cytosol) [PMID 9288922]
- AAT2 (located in peroxisome) [PMID 9288922]